Nucleotide Salvage Pathway in Escherichia coli str. K-12 substr. MG1655
Subsystem of iJO1366, a genome-scale metabolic model of Escherichia coli str. K-12 substr. MG1655. It holds 139 reactions and 77 genes.

- 2',3'-Cyclic UMP + H2O -> 3 UMP + H+ in the periplasm. 2',3'-cyclic-nucleotide phosphodiesterase (UMP) (periplasm) (EC 3.1.4.16), encoded by cpdB [b4213].
- 3 UMP + H2O -> Phosphate + Uridine in the periplasm. 3'-nucleotidase (UMP) (periplasm) (EC 3.1.3.6), encoded by cpdB [b4213].
- 2',3'-Cyclic CMP + H2O -> 3 CMP + H+ in the periplasm. 2',3'-cyclic-nucleotide phosphodiesterase (CMP) (periplasm) (EC 3.1.4.16), encoded by cpdB [b4213].
- 3 CMP + H2O -> Cytidine + Phosphate in the periplasm. 3'-nucleotidase (CMP) (periplasm) (EC 3.1.3.6), encoded by cpdB [b4213].
- 2',3'-Cyclic AMP + H2O -> 3 AMP + H+ in the periplasm. 2',3'-cyclic-nucleotide phosphodiesterase (AMP) (periplasm) (EC 3.1.4.16), encoded by cpdB [b4213].
- 3 AMP + H2O -> Adenosine + Phosphate in the periplasm. 3'-nucleotidase (AMP) (periplasm) (EC 3.1.3.6), encoded by cpdB [b4213].
- 2',3'-Cyclic GMP + H2O -> Guanosine 3 phosphate + H+ in the periplasm. 2',3'-cyclic-nucleotide phosphodiesterase (GMP) (periplasm) (EC 3.1.4.16), encoded by cpdB [b4213].
- Guanosine 3 phosphate + H2O -> Guanosine + Phosphate in the periplasm. 3'-nucleotidase (GMP) (periplasm) (EC 3.1.3.6), encoded by cpdB [b4213].
- AMP + ATP <-> 2 ADP in the cytosol. Adenylate kinase (EC 2.7.4.3), encoded by adk [b0474].
- AMP + GTP <-> ADP + GDP in the cytosol. Adentylate kinase (GTP) (EC 2.7.4.10, 2.7.4.4), encoded by adk [b0474].
- ATP -> CAMP + Diphosphate in the cytosol. Adenylate cyclase (EC 4.6.1.1), encoded by cyaA [b3806].
- CAMP + H2O -> AMP + H+ in the cytosol. 3',5'-cyclic-nucleotide phosphodiesterase (EC 3.1.4.53, 3.1.4.17), encoded by dosP [b1489].
- ADPribose + H2O -> AMP + 2 H+ + Alpha-D-Ribose 5-phosphate in the cytosol. ADPribose diphosphatase (EC 3.6.1.13), encoded by nudE [b3397] or nudF [b3034].
- AMP + H2O -> Adenine + Alpha-D-Ribose 5-phosphate in the cytosol. AMP nucleosidase (EC 3.2.2.4), encoded by amn [b1982].
- Adenine + H2O + H+ -> Hypoxanthine + Ammonium in the cytosol. Adenine deaminase (EC 3.5.4.2), encoded by adeD [b3665].
- H2O + Hypoxanthine + NAD+ -> H+ + NADH + Xanthine in the cytosol. Hypoxanthine dehydrogenase (EC 1.17.1.4), encoded by xdhA [b2866] and xdhB [b2867] and xdhC [b2868].
- Phosphate + Xanthosine <-> Alpha-D-Ribose 1-phosphate + Xanthine in the cytosol. Purine-nucleoside phosphorylase (Xanthosine) (EC 2.4.2.1, 2.4.2.-), encoded by xapA [b2407].
- Phosphate + Uridine <-> Alpha-D-Ribose 1-phosphate + Uracil in the cytosol. Pyrimidine-nucleoside phosphorylase (uracil) (EC 2.4.2.3, 2.4.2.2), encoded by udp [b3831].
- Adenosine + Phosphate <-> Adenine + Alpha-D-Ribose 1-phosphate in the cytosol. Purine-nucleoside phosphorylase (Adenosine) (EC 2.4.2.1), encoded by deoD [b4384].
- Adenine + 5-Phospho-alpha-D-ribose 1-diphosphate -> AMP + Diphosphate in the cytosol. Adenine phosphoribosyltransferase (EC 2.4.2.8, 2.4.2.7), encoded by apt [b0469].
- Deoxyadenosine + Phosphate <-> 2-Deoxy-D-ribose 1-phosphate + Adenine in the cytosol. Purine-nucleoside phosphorylase (Deoxyadenosine) (EC 2.4.2.1), encoded by deoD [b4384].
- Deoxyuridine + Phosphate <-> 2-Deoxy-D-ribose 1-phosphate + Uracil in the cytosol. Deoxyuridine phosphorylase (EC 2.4.2.3, 2.4.2.1, 2.4.2.4, 2.4.2.2), encoded by deoA [b4382] or deoD [b4384].
- Deoxyguanosine + Phosphate <-> 2-Deoxy-D-ribose 1-phosphate + Guanine in the cytosol. Purine-nucleoside phosphorylase (Deoxyguanosine) (EC 2.4.2.1, 2.4.2.4), encoded by xapA [b2407] or deoD [b4384].
- Deoxyinosine + Phosphate <-> 2-Deoxy-D-ribose 1-phosphate + Hypoxanthine in the cytosol. Purine-nucleoside phosphorylase (Deoxyinosine) (EC 2.4.2.1, 2.4.2.4), encoded by xapA [b2407] or deoD [b4384].
- Phosphate + Thymidine <-> 2-Deoxy-D-ribose 1-phosphate + Thymine in the cytosol. Thymidine phosphorylase (EC 2.4.2.4, 2.4.2.2), encoded by deoA [b4382].
- Hypoxanthine + 5-Phospho-alpha-D-ribose 1-diphosphate -> IMP + Diphosphate in the cytosol. Hypoxanthine phosphoribosyltransferase (Hypoxanthine) (EC 2.4.2.8), encoded by gpt [b0238] or hpt [b0125].
- H2O + IMP -> Inosine + Phosphate in the cytosol. 5'-nucleotidase (IMP) (EC 3.1.3.5, 3.1.3.99), encoded by umpG [b2744].
- H2O + Inosine -> Hypoxanthine + D-Ribose in the cytosol. Inosine hydrolase (EC 3.2.2.8, 3.2.2.2, 3.2.2.1), encoded by rihC [b0030].
- Inosine + Phosphate <-> Hypoxanthine + Alpha-D-Ribose 1-phosphate in the cytosol. Purine-nucleoside phosphorylase (Inosine) (EC 2.4.2.15, 2.4.2.1), encoded by xapA [b2407] or deoD [b4384].
- Guanosine + Phosphate <-> Guanine + Alpha-D-Ribose 1-phosphate in the cytosol. Purine-nucleoside phosphorylase (Guanosine) (EC 2.4.2.15, 2.4.2.1), encoded by xapA [b2407] or deoD [b4384].
- Guanine + H2O + H+ -> Ammonium + Xanthine in the cytosol. Guanine deaminase (EC 3.5.4.3), encoded by guaD [b2883].
- H2O + NAD+ + Xanthine -> H+ + NADH + Urate in the cytosol. Xanthine dehydrogenase (EC 1.17.1.4), encoded by xdhA [b2866] and xdhB [b2867] and xdhC [b2868].
- 5-Phospho-alpha-D-ribose 1-diphosphate + Xanthine -> Diphosphate + Xanthosine 5'-phosphate in the cytosol. Xanthine phosphoribosyltransferase (EC 2.4.2.8, 2.4.2.22), encoded by gpt [b0238].
- H2O + Xanthosine 5'-phosphate -> Phosphate + Xanthosine in the cytosol. 5'-nucleotidase (XMP) (EC 3.1.3.5), encoded by umpG [b2744].
- H2O + Xanthosine -> D-Ribose + Xanthine in the cytosol. Xanthosine hydrolase (EC 3.2.2.1), encoded by rihC [b0030].
- Guanine + 5-Phospho-alpha-D-ribose 1-diphosphate -> GMP + Diphosphate in the cytosol. Guanine phosphoribosyltransferase (EC 2.4.2.8, 2.4.2.7, 2.4.2.22), encoded by gpt [b0238] or hpt [b0125].
- ATP + GMP <-> ADP + GDP in the cytosol. Guanylate kinase (GMP:ATP) (EC 2.7.4.8), encoded by gmk [b3648].
- GMP + H2O -> Guanosine + Phosphate in the cytosol. 5'-nucleotidase (GMP) (EC 3.1.3.5), encoded by umpG [b2744].
- ATP + Guanosine -> ADP + GMP + H+ in the cytosol. Guanosine kinase (EC 2.7.1.73), encoded by gsk [b0477].
- ATP + Inosine -> ADP + H+ + IMP in the cytosol. Insosine kinase (EC 2.7.1.73), encoded by gsk [b0477].
- 5,6-dihydrouracil + NAD+ <-> H+ + NADH + Uracil in the cytosol. Dihydrouracil dehydrogenase (NAD) (EC 1.3.1.1), encoded by preA [b2147] and preT [b2146].
- H+ + NADH + O2 + Uracil -> NAD+ + Ureidoacrylate peracid in the cytosol. Pyrimidine oxygenase, encoded by rutA [b1012] and rutF [b1007].
- H2O + Ureidoacrylate peracid -> Carbamate + H+ + Peroxyaminoacrylate in the cytosol. Peroxyureidoacrylate hydrolase (EC 3.5.1.110), encoded by rutB [b1011].
- Carbamate + 2 H+ -> CO2 + Ammonium in the cytosol. Carbamate deaminase (EC 4.2.1.104, 3.5.1.110), spontaneous (no gene).
- NADH + Peroxyaminoacrylate -> 3-Aminoacrylate + H2O + NAD+ in the cytosol. Peroxyaminoacrylate reductase, encoded by rutC [b1010].
- 3-Aminoacrylate + H2O + H+ -> Malonate semialdehyde + Ammonium in the cytosol. 3-aminoacrylate hydrolase (EC 3.5.1.-), encoded by rutD [b1009].
- H+ + Malonate semialdehyde + NADPH -> 3-Hydroxypropanoate + NADP+ in the cytosol. Malonic semialdehyde reductase (EC 1.1.1.298, 1.1.1.-), encoded by rutE [b1008] or ydfG [b1539].
- 5-Phospho-alpha-D-ribose 1-diphosphate + Uracil -> Diphosphate + UMP in the cytosol. Uracil phosphoribosyltransferase (EC 2.4.2.9), encoded by upp [b2498].
- H2O + UMP -> Phosphate + Uridine in the cytosol. 5'-nucleotidase (UMP) (EC 3.1.3.5), encoded by umpG [b2744] or yjjG [b4374].
- GTP + Uridine -> GDP + H+ + UMP in the cytosol. Uridine kinase (GTP:Uridine) (EC 2.7.1.48), encoded by udk [b2066].
- ATP + UMP <-> ADP + UDP in the cytosol. UMP kinase (EC 2.7.4.4, 2.7.4.22, 2.7.4.14), encoded by cmk [b0910] or pyrH [b0171].
- 2 ATP + H+ -> P1,P4-Bis(5'-adenosyl) tetraphosphate + Diphosphate in the cytosol. Ap4A synthetase (EC 2.7.7), encoded by lysU [b4129].
- P1,P4-Bis(5'-adenosyl) tetraphosphate + H2O -> 2 ADP + 2 H+ in the cytosol. Ap4A hydrolase (EC 3.6.1.41), encoded by apaH [b0049].
- P1,P5-Bis(5'-adenosyl) pentaphosphate + H2O -> ADP + ATP + 2 H+ in the cytosol. Ap5A hydrolase (EC 3.6.1.61), encoded by apaH [b0049].
- ATP + H2O + H+ -> ITP + Ammonium in the cytosol. ATP amine hydrolysis (spontaneous) (EC 3.5.4.17, 3.5.4.18), spontaneous (no gene).
- AMP + ITP <-> ADP + IDP in the cytosol. Adentylate kinase (ITP), encoded by adk [b0474].
- H2O + ITP -> H+ + IDP + Phosphate in the cytosol. Nucleoside-triphosphatase (ITP) (EC 3.6.1.5), encoded by rsgA [b4161] or yjjX [b4394].
- H2O + ITP -> H+ + IMP + Diphosphate in the cytosol. Nucleoside triphosphate pyrophosphorylase (itp) (EC 3.6.1.8, 3.6.1.-, 3.6.1.9), encoded by rdgB [b2954].
- CMP + H2O -> Cytosine + Alpha-D-Ribose 5-phosphate in the cytosol. CMP nucleosidase (EC 3.2.2.10), no gene assigned.
- Cytosine + H2O + H+ -> Ammonium + Uracil in the cytosol. Cytosine deaminase (EC 3.5.4.1), encoded by codA [b0337].
- ATP + CMP <-> ADP + CDP in the cytosol. Cytidylate kinase (CMP) (EC 2.7.4.25, 2.7.4.14), encoded by cmk [b0910].
- ATP + CDP <-> ADP + CTP in the cytosol. Nucleoside-diphosphate kinase (ATP:CDP) (EC 2.7.4.6), encoded by ndk [b2518] or adk [b0474].
- CTP + H2O -> CDP + H+ + Phosphate in the cytosol. Nucleoside-triphosphatase (CTP) (EC 3.6.1.5, 3.6.1.15), encoded by rsgA [b4161].
- CDP + Reduced thioredoxin -> DCDP + H2O + Oxidized thioredoxin in the cytosol. Ribonucleoside-diphosphate reductase (CDP) (EC 1.17.4.1), encoded by ((nrdA [b2234] and nrdB [b2235]) and trxA [b3781]) or ((nrdA [b2234] and nrdB [b2235]) and trxC [b2582]).
- ATP + DCMP <-> ADP + DCDP in the cytosol. Cytidylate kinase (dCMP) (EC 2.7.4.13, 2.7.4.14, 2.7.4.25), encoded by cmk [b0910].
- ATP + DCDP <-> ADP + DCTP in the cytosol. Nucleoside-diphosphate kinase (ATP:dCDP) (EC 2.7.4.6), encoded by adk [b0474] or ndk [b2518].
- DCTP + H2O + H+ -> DUTP + Ammonium in the cytosol. DCTP deaminase (EC 3.5.4.13), encoded by dcd [b2065].
- DUTP + H2O -> DUMP + H+ + Diphosphate in the cytosol. DUTP diphosphatase (EC 3.6.1.-, 3.6.1.23, 3.6.1.9), encoded by dut [b3640] or nudI [b2251].
- DUMP + H2O -> Deoxyuridine + Phosphate in the cytosol. 5'-nucleotidase (dUMP) (EC 3.1.3.5, 3.1.3.89), encoded by yfbR [b2291] or umpG [b2744] or yjjG [b4374].
- ATP + Deoxyuridine -> ADP + DUMP + H+ in the cytosol. Deoxyuridine kinase (ATP:Deoxyuridine) (EC 2.7.1.145, 2.7.1.21), encoded by tdk [b1238].
- DUMP + 5,10-Methylenetetrahydrofolate -> 7,8-Dihydrofolate + DTMP in the cytosol. Thymidylate synthase (EC 2.1.1.45), encoded by thyA [b2827].
- ATP + DTMP <-> ADP + DTDP in the cytosol. DTMP kinase (EC 2.7.4.13, 2.7.4.12, 2.7.4.9), encoded by tmk [b1098].
- ATP + DTDP <-> ADP + DTTP in the cytosol. Nucleoside-diphosphate kinase (ATP:dTDP) (EC 2.7.4.6), encoded by adk [b0474] or ndk [b2518].
- DTTP + H2O -> DTMP + H+ + Diphosphate in the cytosol. Nucleoside triphosphate pyrophosphorylase (dttp) (EC 3.6.1.19, 3.6.1.9), encoded by mazG [b2781] or nudI [b2251].
- DTMP + H2O -> Phosphate + Thymidine in the cytosol. 5'-nucleotidase (dTMP) (EC 3.1.3.35, 3.1.3.89, 3.1.3.5), encoded by yfbR [b2291] or umpG [b2744] or yjjG [b4374].
- ATP + Thymidine -> ADP + DTMP + H+ in the cytosol. Thymidine kinase (ATP:thymidine) (EC 2.7.1.145, 2.7.1.21), encoded by tdk [b1238].
- ATP + DUDP <-> ADP + DUTP in the cytosol. Nucleoside-diphosphate kinase (ATP:dUDP) (EC 2.7.4.6), encoded by ndk [b2518] or adk [b0474].
- DCTP + H2O -> DCMP + H+ + Diphosphate in the cytosol. Nucleoside triphosphate pyrophosphorylase (dctp) (EC 3.6.1.9, 3.6.1.12, 3.6.1.65), encoded by mazG [b2781] or nudI [b2251] or nudG [b1759].
- DCMP + H2O -> Deoxycytidine + Phosphate in the cytosol. 5'-nucleotidase (dCMP) (EC 3.1.3.5, 3.1.3.89), encoded by umpG [b2744] or yfbR [b2291].
- Deoxycytidine + H2O + H+ -> Deoxyuridine + Ammonium in the cytosol. Deoxycytidine deaminase (EC 3.5.4.5), encoded by cdd [b2143].
- CDP + Glutaredoxin (reduced) -> DCDP + Glutaredoxin (oxidized) + H2O in the cytosol. Ribonucleoside-diphosphate reductase (CDP) (glutaredoxin), encoded by (grxA [b0849] and (nrdE [b2675] and nrdF [b2676])) or (grxC [b3610] and (nrdE [b2675] and nrdF [b2676])) or (grxD [b1654] and (nrdE [b2675] and nrdF [b2676])) or (grxB [b1064] and (nrdE [b2675] and nrdF [b2676])).
- CTP + H2O -> CMP + H+ + Diphosphate in the cytosol. Nucleoside triphosphate pyrophosphorylase (ctp) (EC 3.6.1.8, 3.6.1.9, 3.6.1.65), encoded by nudG [b1759] or mazG [b2781].
- CTP + 2 Flavodoxin reduced + 2 H+ -> DCTP + 2 Flavodoxin semi oxidized + H2O in the cytosol. Ribonucleoside-triphosphate reductase (CTP) (flavodoxin), encoded by (fldA [b0684] and fpr [b3924] and nrdD [b4238] and nrdG [b4237]) or (fldB [b2895] and fpr [b3924] and nrdD [b4238] and nrdG [b4237]) or (fldA [b0684] and nrdD [b4238]) or (fldB [b2895] and nrdD [b4238]).
- GTP + H2O + H+ -> Ammonium + XTP in the cytosol. GTP amine hydrolysis (spontaneous), spontaneous (no gene).
- H2O + XTP -> H+ + Phosphate + XDP in the cytosol. Nucleoside-triphosphatase (XTP) (EC 3.6.1), encoded by yjjX [b4394].
- H2O + XTP -> H+ + Diphosphate + Xanthosine 5'-phosphate in the cytosol. Nucleoside triphosphate pyrophosphorylase (xtp) (EC 3.6.1.66, 3.6.1.-), encoded by rdgB [b2954].
- GTP -> 3',5'-Cyclic GMP + Diphosphate in the cytosol. Guanylate cyclase (EC 4.6.1.2, 4.6.1.1), no gene assigned.
- 3',5'-Cyclic GMP + H2O -> GMP + H+ in the cytosol. 3',5'-cyclic-nucleotide phosphodiesterase (EC 3.1.4.35, 3.1.4.17), encoded by dosP [b1489].
- P1,P4-Bis(5'-guanosyl) tetraphosphate + H2O -> 2 GDP + 2 H+ in the cytosol. Gp4G hydrolase, encoded by apaH [b0049].
- ATP + H+ + Nicotinate D-ribonucleotide <-> Deamino-NAD+ + Diphosphate in the cytosol. Nicotinate-nucleotide adenylyltransferase (EC 2.7.7.18, 2.7.7.1), encoded by nadD [b0639].
- ATP + GDP <-> ADP + GTP in the cytosol. Nucleoside-diphosphate kinase (ATP:GDP) (EC 2.7.4.6), encoded by adk [b0474] or ndk [b2518].
- ATP + UDP <-> ADP + UTP in the cytosol. Nucleoside-diphosphate kinase (ATP:UDP) (EC 2.7.4.6), encoded by adk [b0474] or ndk [b2518].
- H2O + UTP -> H+ + Diphosphate + UMP in the cytosol. Nucleoside triphosphate pyrophosphorylase (utp) (EC 3.6.1.8, 3.6.1.9), encoded by mazG [b2781].
- 2 Flavodoxin reduced + 2 H+ + UTP -> DUTP + 2 Flavodoxin semi oxidized + H2O in the cytosol. Ribonucleoside-triphosphate reductase (UTP) (flavodoxin), encoded by (fldA [b0684] and fpr [b3924] and nrdD [b4238] and nrdG [b4237]) or (fldB [b2895] and fpr [b3924] and nrdD [b4238] and nrdG [b4237]) or (fldA [b0684] and nrdD [b4238]) or (fldB [b2895] and nrdD [b4238]).
- H2O + Xanthosine 5'-phosphate -> Phosphate + Xanthosine in the periplasm. 5'-nucleotidase (XMP) (EC 3.1.3.5), encoded by ushA [b0480] or aphA [b4055].
- H2O + IMP -> Inosine + Phosphate in the periplasm. 5'-nucleotidase (IMP) (EC 3.1.3.5, 3.1.3.99), encoded by ushA [b0480] or aphA [b4055].
- DIMP C10H12N4O7P + H2O -> Deoxyinosine + Phosphate in the periplasm. 5'-nucleotidase (dIMP) (periplasm), encoded by ushA [b0480] or aphA [b4055].
- DUMP + H2O -> Deoxyuridine + Phosphate in the periplasm. 5'-nucleotidase (dUMP) (EC 3.1.3.5, 3.1.3.89), encoded by ushA [b0480] or aphA [b4055].
- H2O + UMP -> Phosphate + Uridine in the periplasm. 5'-nucleotidase (UMP) (EC 3.1.3.5), encoded by ushA [b0480] or aphA [b4055].
- DCMP + H2O -> Deoxycytidine + Phosphate in the periplasm. 5'-nucleotidase (dCMP) (EC 3.1.3.5, 3.1.3.89), encoded by ushA [b0480] or aphA [b4055].
- CMP + H2O -> Cytidine + Phosphate in the cytosol. 5'-nucleotidase (CMP) (EC 3.1.3.5, 3.1.3.91), encoded by umpG [b2744].
- Cytidine + H2O + H+ -> Ammonium + Uridine in the cytosol. Cytidine deaminase (EC 3.5.4.5), encoded by cdd [b2143].
- Cytidine + GTP -> CMP + GDP + H+ in the cytosol. Cytidine kinase (GTP) (EC 2.7.1.48, 2.7.1.213), encoded by udk [b2066].
- CMP + H2O -> Cytidine + Phosphate in the periplasm. 5'-nucleotidase (CMP) (EC 3.1.3.5, 3.1.3.91), encoded by ushA [b0480] or aphA [b4055].
- GMP + H2O -> Guanosine + Phosphate in the periplasm. 5'-nucleotidase (GMP) (EC 3.1.3.5), encoded by ushA [b0480] or aphA [b4055].
- DTMP + H2O -> Phosphate + Thymidine in the periplasm. 5'-nucleotidase (dTMP) (EC 3.1.3.35, 3.1.3.89, 3.1.3.5), encoded by ushA [b0480] or aphA [b4055].
- DAMP + H2O -> Deoxyadenosine + Phosphate in the periplasm. 5'-nucleotidase (dAMP) (EC 3.1.3.5, 3.1.3.89), encoded by ushA [b0480] or aphA [b4055].
- AMP + H2O -> Adenosine + Phosphate in the cytosol. 5'-nucleotidase (AMP) (EC 3.1.3.5), encoded by umpG [b2744].
- Adenosine + H2O + H+ -> Inosine + Ammonium in the cytosol. Adenosine deaminase (EC 3.5.4.4), encoded by add [b1623].
- Adenosine + ATP -> ADP + AMP + H+ in the cytosol. Adenosine kinase (EC 2.7.1.74, 2.7.1.20), encoded by adk [b0474].
- GTP + H2O -> GDP + H+ + Phosphate in the cytosol. Nucleoside-triphosphatase (GTP) (EC 3.6.1.5, 3.6.5.5, 3.6.1.15, 3.6.5.3, 3.6.5.1, 3.6.5.2, 3.6.5.6, 3.6.5.4), encoded by rsgA [b4161].
- GTP + H2O -> GDP + H+ + Phosphate in the periplasm. Nucleoside-triphosphatase (GTP) (periplasm) (EC 3.6.1.5, 3.6.5.5, 3.6.1.15, 3.6.5.3, 3.6.5.1, 3.6.5.2, 3.6.5.6, 3.6.5.4), encoded by appA [b0980].
- AMP + H2O -> Adenosine + Phosphate in the periplasm. 5'-nucleotidase (AMP) (EC 3.1.3.5), encoded by ushA [b0480] or aphA [b4055].
- DGMP + H2O -> Deoxyguanosine + Phosphate in the periplasm. 5'-nucleotidase (dGMP) (EC 3.1.3.5, 3.1.3.89), encoded by ushA [b0480] or aphA [b4055].
- GTP + H2O -> GMP + H+ + Diphosphate in the cytosol. Nucleoside triphosphate pyrophosphorylase (gtp) (EC 3.6.1.8, 3.6.1.-, 3.6.1.9), encoded by mutT [b0099] or mazG [b2781].
- ATP + H2O -> AMP + H+ + Diphosphate in the cytosol. Nucleoside triphosphate pyrophosphorylase (atp) (EC 3.6.1.8, 3.6.1.9), encoded by mazG [b2781].
- GTP + H2O -> Guanosine + Inorganic triphosphate in the cytosol. Nucleoside triphosphate tripolyhydrolase, encoded by dgt [b0160].
- ADP + Reduced thioredoxin -> DADP + H2O + Oxidized thioredoxin in the cytosol. Ribonucleoside-diphosphate reductase (ADP) (EC 1.17.4.1), encoded by ((nrdA [b2234] and nrdB [b2235]) and trxC [b2582]) or ((nrdA [b2234] and nrdB [b2235]) and trxA [b3781]).
- ATP + DAMP <-> ADP + DADP in the cytosol. Deoxyadenylate kinase (EC 2.7.4.11, 2.7.4.13, 2.7.4.3), encoded by adk [b0474].
- ATP + DADP <-> ADP + DATP in the cytosol. Nucleoside-diphosphate kinase (ATP:dADP) (EC 2.7.4.6), encoded by adk [b0474] or ndk [b2518].
- DATP + H2O + H+ -> DITP(4-) + Ammonium in the cytosol. DATP amine hydrolysis (spontaneous), spontaneous (no gene).
- DITP(4-) + H2O -> DIDP; 2'-deoxyinosine-5'-diphosphate(3-) + H+ + Phosphate in the cytosol. Nucleoside-triphosphatase (dITP), encoded by yjjX [b4394].
- DITP(4-) + H2O -> DIMP C10H12N4O7P + H+ + Diphosphate in the cytosol. Nucleoside triphosphate pyrophosphorylase (ditp) (EC 3.6.1.66, 3.6.1.-), encoded by rdgB [b2954].
- DIMP C10H12N4O7P + H2O -> Deoxyinosine + Phosphate in the cytosol. 5'-nucleotidase (dIMP), encoded by yfbR [b2291] or umpG [b2744].
- DATP + H2O -> DAMP + H+ + Diphosphate in the cytosol. Nucleoside triphosphate pyrophosphorylase (datp) (EC 3.6.1.19, 3.6.1.9), encoded by mazG [b2781] or nudB [b1865].
- DAMP + H2O -> Deoxyadenosine + Phosphate in the cytosol. 5'-nucleotidase (dAMP) (EC 3.1.3.5, 3.1.3.89), encoded by yfbR [b2291] or umpG [b2744].
- Deoxyadenosine + H2O + H+ -> Deoxyinosine + Ammonium in the cytosol. Deoxyadenosine deaminase (EC 3.5.4.4), encoded by add [b1623].
- ADP + Glutaredoxin (reduced) -> DADP + Glutaredoxin (oxidized) + H2O in the cytosol. Ribonucleoside-diphosphate reductase (ADP) (glutaredoxin), encoded by (grxB [b1064] and (nrdE [b2675] and nrdF [b2676])) or (grxC [b3610] and (nrdE [b2675] and nrdF [b2676])) or (grxD [b1654] and (nrdE [b2675] and nrdF [b2676])) or (grxA [b0849] and (nrdE [b2675] and nrdF [b2676])).
- GDP + Reduced thioredoxin -> DGDP + H2O + Oxidized thioredoxin in the cytosol. Ribonucleoside-diphosphate reductase (GDP) (EC 1.17.4.1), encoded by ((nrdA [b2234] and nrdB [b2235]) and trxA [b3781]) or ((nrdA [b2234] and nrdB [b2235]) and trxC [b2582]).
- ATP + DGMP <-> ADP + DGDP in the cytosol. Deoxyguanylate kinase (dGMP:ATP) (EC 2.7.4.13, 2.7.4.12, 2.7.4.8), encoded by gmk [b3648].
- ATP + DGDP <-> ADP + DGTP in the cytosol. Nucleoside-diphosphate kinase (ATP:dGDP) (EC 2.7.4.6), encoded by adk [b0474] or ndk [b2518].
- DGTP + H2O -> DGMP + H+ + Diphosphate in the cytosol. Nucleoside triphosphate pyrophosphorylase (dgtp) (EC 3.6.1.-, 3.6.1.19, 3.6.1.9), encoded by mutT [b0099] or mazG [b2781].
- DGMP + H2O -> Deoxyguanosine + Phosphate in the cytosol. 5'-nucleotidase (dGMP) (EC 3.1.3.5, 3.1.3.89), encoded by yfbR [b2291] or umpG [b2744].
- DGTP + H2O -> Deoxyguanosine + Inorganic triphosphate in the cytosol. Nucleoside triphosphate tripolyhydrolase (EC 3.1.5.1), encoded by dgt [b0160].
- GDP + Glutaredoxin (reduced) -> DGDP + Glutaredoxin (oxidized) + H2O in the cytosol. Ribonucleoside-diphosphate reductase (GDP) (glutaredoxin), encoded by (grxA [b0849] and (nrdE [b2675] and nrdF [b2676])) or (grxC [b3610] and (nrdE [b2675] and nrdF [b2676])) or (grxB [b1064] and (nrdE [b2675] and nrdF [b2676])) or (grxD [b1654] and (nrdE [b2675] and nrdF [b2676])).
- Reduced thioredoxin + UDP -> DUDP + H2O + Oxidized thioredoxin in the cytosol. Ribonucleoside-diphosphate reductase (UDP) (EC 1.17.4.1), encoded by ((nrdA [b2234] and nrdB [b2235]) and trxA [b3781]) or ((nrdA [b2234] and nrdB [b2235]) and trxC [b2582]).
- Glutaredoxin (reduced) + UDP -> DUDP + Glutaredoxin (oxidized) + H2O in the cytosol. Ribonucleoside-diphosphate reductase (UDP) (glutaredoxin), encoded by (grxA [b0849] and (nrdE [b2675] and nrdF [b2676])) or (grxB [b1064] and (nrdE [b2675] and nrdF [b2676])) or (grxC [b3610] and (nrdE [b2675] and nrdF [b2676])) or (grxD [b1654] and (nrdE [b2675] and nrdF [b2676])).
- ATP + 2 Flavodoxin reduced + 2 H+ -> DATP + 2 Flavodoxin semi oxidized + H2O in the cytosol. Ribonucleoside-triphosphate reductase (ATP) (flavodoxin), encoded by (fldA [b0684] and fpr [b3924] and nrdD [b4238] and nrdG [b4237]) or (fldB [b2895] and fpr [b3924] and nrdD [b4238] and nrdG [b4237]) or (fldA [b0684] and nrdD [b4238]) or (fldB [b2895] and nrdD [b4238]).
- 2 Flavodoxin reduced + GTP + 2 H+ -> DGTP + 2 Flavodoxin semi oxidized + H2O in the cytosol. Ribonucleoside-triphosphate reductase (GTP) (flavodoxin), encoded by (fldA [b0684] and fpr [b3924] and nrdD [b4238] and nrdG [b4237]) or (fldB [b2895] and fpr [b3924] and nrdD [b4238] and nrdG [b4237]) or (fldA [b0684] and nrdD [b4238]) or (fldB [b2895] and nrdD [b4238]).

Genes: cpdB, rutD, add, adeD, adk, cyaA, nudE, nudF, apt, amn, apaH, lysU, cdd, udk, codA, cmk, gmk, dcd, tmk, preA, preT, tdk, deoA, deoD, dut, nudI, guaD, gpt, hpt, gsk, xdhA, xdhB, xdhC, rihC, ndk, rutE, ydfG, nadD, yfbR, umpG, yjjG, ushA, aphA, rsgA, yjjX, appA, mutT, mazG, rdgB, nudG, nudB, dgt, dosP, rutC, fldA, fpr, nrdD, nrdG, fldB, udp, rutA, rutF, xapA, thyA, pyrH, upp, nrdA, nrdB, trxC, trxA, rutB, grxB, nrdE, nrdF, grxC, grxD, grxA